T-helper responses to A
The Multifaceted Role of T-Helper Responses in Host Defense against Aspergillus fumigatus. Intan M. W. Dewi, et al. J Fungi (Basel). 2017 Dec;3(4):55. PMC5753157, F1

T-helper responses to A. fumigatus. The epithelial cell (EC), dendritic cell (DC) and alveolar macrophage (AM) constitute the innate immune response against A. fumigatus. Engagement of surface pattern recognition receptors (PRRs) on these cells triggers downstream signaling pathway, leading to production of distinct lineage-polarizing cytokines. This, in combination with antigen presentation by via MHC-II and binding of co-stimulatory molecules, in turn lead to activation and differentiation of naïve CD4+ T-helper cells to distinct effector lineages: Th1, Th17, Th22, Th2, Th9, Treg and Tr1. These effector cells differentially contribute to either protection against fungal infection, detrimental immunopathology, or in the regulation of the adaptive immune response. EC = Epithelial cell; DC = Dendritic cells; AM = Alveolar macrophages; Th = T-helper cells; IL = Interleukin; IFN = Interferon; TGF = Transforming growth factor; TNF = Tumor necrosis factor; AMP= antimicrobial peptide; CTLA-4 = cytotoxic T-lymphocyte antigen 4; STAT = Signal Transducer and Activator of Transcription, RORγt = RAR-related orphan receptor gamma t; AHR = aryl hydrocarbon receptor; t-Bet = T-box transcription factor 21; GATA3 = Transcription factor GATA-3; PU.1 = Transcription factor PU.1; FOXP3 = Forkhead box P3.

Text mining of the figure suggests these Homo sapiens genes: TH, IFNG, CTLA4, IL33, STAT3, AHR, GATA3, STAT6
